7,8-dihydroneopterin triphosphate biosynthesis in Chromobacterium violaceum (strain ATCC 12472 / DSM 30191 / JCM 1249 / CCUG 213 / NBRC 12614 / NCIMB 9131 / NCTC 9757 / MK)

Class: Cofactor biosynthesis

Sub-pathway: 7,8-dihydroneopterin triphosphate from GTP
Step 1 of 1: GTP cyclohydrolase 1, gene folE (CV_1130), UniProt Q7NYZ2, EC 3.5.4.16
  GTP + H2O = 7,8-dihydroneopterin 3'-triphosphate + formate + H(+) [RHEA:17473]
  Evidence for the pathway: by sequence model
